Pathway figure: Signaling pathways involved in EMT, development, tissue repair, and cancer metastasis
Paper: Epithelial–Mesenchymal Transition in Cancer: Insights Into Therapeutic Targets and Clinical Implications. Dhasarathdev Srinivasan, et al. MedComm (2020). 2025 Sep;6(9). PMC12394892, F1
Automatic matches of the figure's words to Homo sapiens gene names (unchecked): SHE, TRAF6, STAT3, SMAD2, CTNNB1, SMAD4, LEF1, ZEB2, ZEB1

Caption: Schematic representation of the signaling pathways involved in EMT, development, tissue repair, and cancer metastasis. EMT is triggered by extracellular signals, including integrins for cell adhesion and growth factor (GF) receptors that activate downstream cascades. The TGF‐β pathway induces EMT, whereas the Wnt/Frizzled pathway regulates its signaling. Notch signaling and the inflammatory mediator IL‐6 also contribute to hypoxia, along with environmental factors that activate HIF1α. Several pathways converge intracellularly to regulate EMT. The PI3K/AKT pathway supports cell survival, whereas the RAS/RAF/MEK/ERK pathway promotes cell proliferation. The SMAD pathway, activated by TGF‐β, directly regulates the transcription of EMT‐related genes. Other pathways, including GSK‐3β/β‐catenin and various stress‐responsive pathways, further modulate EMT. These signaling cascades activate transcription factors (EMT‐TFs), such as Zeb1/2, Twist, and Snail, leading to the repression of epithelial markers, such as E‐cadherin, and promoting mesenchymal transition
